Automatic matches of the figure's words to Homo sapiens gene names (unchecked): SULF2, CTNNB1, STAT3

Caption: IR induces the expression of SULF2 via p53. SULF2 is externally secreted, where it stimulates the β-catenin pathway, promoting the expression and secretion of IL-6. IL-6 then stimulates the STAT3-Bcl-XLpathway, which leads to an increase in cellular invasiveness and resistance.
Paper: Involvement of SULF2 in γ-irradiation-induced invasion and resistance of cancer cells by inducing IL-6 expression. Chan-Hun Jung, et al. Oncotarget. 2016 Mar 29;7(13):16090-16103. PMC4941299, Figure 8
Pathway figure: Involvement of SULF2 in Gamma-irradiation-induced invasion and resistance of cancer cells by inducing IL-6 expression
